NAD biosynthesis from 2-amino-3-carboxymuconate semialdehyde

Organisms with evidence: Actinobacteria, Cytophaga hutchinsonii, Gemmata sp. Wa1-1, Homo sapiens, Oryza sativa, Polaribacter filamentus, Saccharomyces cerevisiae, Streptomyces antibioticus, Xanthomonas arboricola, Xanthomonas axonopodis
Source: MetaCyc

Identifier: PWY-5653
Pathway class: NAD Biosynthesis
Part of: NAD de novo biosynthesis II (from tryptophan); superpathway of NAD biosynthesis in eukaryotes; L-tryptophan degradation III (eukaryotic)
Linked pathways: 2-amino-3-carboxymuconate-6-semialdehyde -> L-tryptophan degradation to 2-amino-3-carboxymuconate semialdehyde
Expected taxonomic range: Eukaryota; Bacteria
References: PMID 12062417

Summary:
This is the later portion of the pathway used in eukaryotes for de novo biosynthesis of NAD, which starts with the amino acid L-tryptophan. For the full pathway and more information, please see NAD biosynthesis II (from tryptophan).

Reaction steps:
1. 2-amino-3-carboxymuconate-6-semialdehyde => quinolinate + H2O + H+ (RXN-5721; spontaneous)
2. 5-phospho-α-D-ribose 1-diphosphate + quinolinate + 2 H+ => β-nicotinate D-ribonucleotide + diphosphate + CO2 (EC 2.4.2.19; QUINOPRIBOTRANS-RXN)
   enzyme: quinolinate phosphoribosyltransferase (decarboxylating) [Nicotiana tabacum], encoded by pTQPT1 (LOC107829122)
   enzyme: quinolinate phosphoribosyltransferase (decarboxylating), gene not recorded
   enzyme: quinolinate phosphoribosyltransferase (decarboxylating), gene not recorded (protein QPT subunit); activated by Mg2+; inhibited by picolinate
   enzyme: nicotinate-nucleotide pyrophosphorylase [Homo sapiens], encoded by QPRT (Q15274)
   enzyme: quinolinate phosphoribosyltransferase (decarboxylating) [Escherichia coli], encoded by nadC (b0109); cofactors: Mg2+; inhibited by phthalate (competitive), diphosphate (noncompetitive), β-nicotinate D-ribonucleotide (competitive), β-D-fructose 1,6-bisphosphate (competitive); located in cytosol
   enzyme: quinolinate phosphoribosyltransferase (decarboxylating) [Nicotiana rustica], encoded by pRQPT1 (Q9SMC1)
   enzyme: quinolinate phosphoribosyl transferase (decarboxylating) [Saccharomyces cerevisiae], encoded by BNA6 (YFR047C)
   enzyme: quinolinate phosphoribosyl transferase (decarboxylating) [Arabidopsis thaliana], encoded by At2g01350; located in chloroplast
3. β-nicotinate D-ribonucleotide + ATP + H+ => nicotinate adenine dinucleotide + diphosphate (EC 2.7.7.18; NICONUCADENYLYLTRAN-RXN)
   enzyme: nicotinamide mononucleotide adenylyltransferase [Homo sapiens], encoded by NMNAT3 (FKSG76), NMNAT2 (Q9BZQ4), NMNAT1 (Q9HAN9)
   enzyme: nicotinate mononucleotide adenylyltransferase, gene not recorded
   enzyme: nicotinate nucleotide adenylyltransferase [Saccharomyces cerevisiae], encoded by NMA2 (YGR010W)
   enzyme: nicotinate nucleotide adenylyltransferase [Saccharomyces cerevisiae], encoded by NMA1 (YLR328W); activated by Ni2+; inhibited by Hg2+
   enzyme: nicotinate-mononucleotide adenylyltransferase [Escherichia coli], encoded by nadD (b0639); cofactors: Mg2+; activated by K+; located in cytosol
4. ATP + nicotinate adenine dinucleotide + L-glutamine + H2O => H+ + L-glutamate + AMP + diphosphate + NAD+ (EC 6.3.5.1; NAD-SYNTH-GLN-RXN)
   enzyme: glutamine-dependent NAD(+) synthetase [Homo sapiens], encoded by NADSYN1 (Q6IA69)
   enzyme: NAD+ synthetase, glutamine dependent [Escherichia coli], encoded by nadE (b1740); located in cytosol
   enzyme: NAD synthetase (glutamine dependent), gene not recorded
   enzyme: glutamine-dependent NAD synthase, gene not recorded
   enzyme: glutamine-dependent NAD(+) synthetase [Saccharomyces cerevisiae], encoded by QNS1

Genes (15): pTQPT1, QPRT, nadC, pRQPT1, BNA6, At2g01350, NMNAT3, NMNAT2, NMA2, NMNAT1, NMA1, nadD, NADSYN1, nadE, QNS1
